Drug: Nimacimab (USAN)
KEGG drug D11435

[Properties]
  Formula: C6440H9914N1714O2014S44
  Exact mass: 144893.3754
  Mol weight: 144982.84
  Type: Peptide Monoclonal antibody
  Sequence: (Heavy chain) QVQLVQSGAE VKKPGSSVKV SCKASGYEFS YYWMNWVRQA PGQGLEWMGQ IYPGDGETKY AQKFQGRVTI TADKSTSTAY MELSSLRSED TAVYYCARSH GNYLPYWGQG TLVTVSSAST KGPSVFPLAP CSRSTSESTA ALGCLVKDYF PEPVTVSWNS GALTSGVHTF PAVLQSSGLY SLSSVVTVPS SSLGTKTYTC NVDHKPSNTK VDKRVESKYG PPCPPCPAPE FLGGPSVFLF PPKPKDTLMI SRTPEVTCVV VDVSQEDPEV QFNWYVDGVE VHNAKTKPRE EQFNSTYRVV SVLTVLHQDW LNGKEYKCKV SNKGLPSSIE KTISKAKGQP REPQVYTLPP SQEEMTKNQV SLTCLVKGFY PSDIAVEWES NGQPENNYKT TPPVLDSDGS FFLYSRLTVD KSRWQEGNVF SCSVMHEALH NHYTQKSLSL SLGK (Light chain) EIVLTQSPAT LSLSPGERAT LSCRASQSVS SSYLHWYQQK PGQAPRLLIY STSNLASGIP ARFSGSGSGT DFTLTISRLE PEDFAVYYCH QYHRSPPTFG QGTKVEIKRT VAAPSVFIFP PSDEQLKSGT ASVVCLLNNF YPREAKVQWK VDNALQSGNS QESVTEQDSK DSTYSLSSTL TLSKADYEKH KVYACEVTHQ GLSSPVTKSF NRGEC (Disulfide bridge: H22-H96, H131-L215, H144-H200, H223-H'223, H226-H'226, H258-H318, H364-H422, H'22-H'96, H'131-L'215, H'144-H'200, H'258-H'318, H'364-H'422, L23-L89, L135-L195, L'23-L'89, L'135-L'195)

[Efficacy]
  Anti-inflammatory

[Targets]
  CNR1

[Pathways of the targets]
  Neuroactive ligand-receptor interaction (hsa04080)
  Retrograde endocannabinoid signaling (hsa04723)

[Classification]
  Target-based classification of drugs > G Protein-coupled receptors > Rhodopsin family > Cannabinoid > CNR1

[Comment]
  Treatment of non-alcoholic steatohepatitis (NASH) and other cardiometabolic diseases associated with dysregulation of the endocannabinoid system (ECS)

[Cross-references]
  CAS: 2098636-09-8
  PubChem: 384585412
